# JBP1-pICln complex

Organism: Homo sapiens

## Subunits
Methylosome subunit pICln (CLNS1A, UniProt P54105). The interaction with Sm proteins inhibits their assembly on U RNA and interferes with snRNP biogenesis. Inhibits the binding of survival motor neuron protein (SMN) to Sm proteins. May participate in cellular volume control by activation of a swelling-induced chloride conductance pathway
Protein arginine N-methyltransferase 5 (PRMT5, UniProt O14744), EC 2.1.1.-; 2.1.1.125. Arginine methyltransferase that can both catalyze the formation of omega-N monomethylarginine (MMA) and symmetrical dimethylarginine (sDMA), with a preference for the formation of MMA. Specifically mediates the symmetrical dimethylation of arginine residues in the small nuclear ribonucleoproteins Sm D1 (SNRPD1) and Sm D3 (SNRPD3); such methylation being required for the assembly and biogenesis of snRNP core particles. Methylates SUPT5H. Mono- and dimethylates arginine residues of myelin basic protein (MBP) in vitro. Plays a role in the assembly of snRNP core particles. May play a role in cytokine-activated transduction pathways. Negatively regulates cyclin E1 promoter activity and cellular proliferation. May regulate the SUPT5H transcriptional elongation properties. May be part of a pathway that is connected to a chloride current, possibly through cytoskeletal rearrangement. Methylates histone H2A and H4 'Arg-3' during germ cell development. Methylates histone H3 'Arg-8', which may repress transcription. Methylates the Piwi proteins (PIWIL1, PIWIL2 and PIWIL4), methylation of Piwi proteins being required for the interaction with Tudor domain-containing proteins and subsequent localization to the meiotic nuage. Methylates RPS10. Attenuates EGF signaling through the MAPK1/MAPK3 pathway acting at 2 levels. First, monomethylates EGFR; this enhances EGFR 'Tyr-1197' phosphorylation and PTPN6 recruitment, eventually leading to reduced SOS1 phosphorylation. Second, methylates RAF1 and probably BRAF, hence destabilizing these 2 signaling proteins and reducing their catalytic activity. Required for induction of E-selectin and VCAM-1, on the endothelial cells surface at sites of inflammation. Methylates HOXA9. Methylates and regulates SRGAP2 which is involved in cell migration and differentiation.
Small nuclear ribonucleoprotein-associated proteins B and B' (SNRPB, UniProt P14678). Core component of the spliceosomal U1, U2, U4 and U5 small nuclear ribonucleoproteins (snRNPs), the building blocks of the spliceosome. Thereby, plays an important role in the splicing of cellular pre-mRNAs. Most spliceosomal snRNPs contain a common set of Sm proteins SNRPB, SNRPD1, SNRPD2, SNRPD3, SNRPE, SNRPF and SNRPG that assemble in an heptameric protein ring on the Sm site of the small nuclear RNA to form the core snRNP. As part of the U7 snRNP it is involved in histone 3'-end processing.